Curated chemical-gene interactions, Comparative Toxicogenomics Database (part 6 of 8)
Organism: Rattus norvegicus

- [Plant Extracts co-treated with the compound] results in decreased expression of STAR mRNA (PMID 29777495)
- [the compound co-treated with Dietary Fats] affects the expression of STAT1 mRNA (PMID 31262386)
- [the compound co-treated with Dietary Fats] results in increased phosphorylation of STAT1 protein (PMID 31262386)
- [Dietary Fats co-treated with the compound] results in increased expression of STAT5A protein (PMID 31732953)
- [the compound co-treated with Dietary Fats] results in increased expression of STAT5A mRNA (PMID 31732953)
- the compound results in increased expression of and affects the phosphorylation of STAT5A protein (PMID 27827939)
- [Dietary Fats co-treated with the compound] affects the expression of STAT5B protein (PMID 31732953)
- [Dietary Fats co-treated with the compound] results in increased phosphorylation of STAT5B protein (PMID 31732953)
- [diethyl phthalate co-treated with the compound co-treated with Dibutyl Phthalate co-treated with diisononyl phthalate co-treated with diisobutyl phthalate co-treated with butylbenzyl phthalate] results in decreased expression of STK32C mRNA (PMID 31199487)
- [Dibutyl Phthalate co-treated with the compound co-treated with vinclozolin co-treated with prochloraz co-treated with procymidone co-treated with Linuron co-treated with epoxiconazole co-treated with Dichlorodiphenyl Dichloroethylene] results in increased expression of STMN2 mRNA (PMID 25607892)
- [diethyl phthalate co-treated with the compound co-treated with Dibutyl Phthalate co-treated with diisononyl phthalate co-treated with diisobutyl phthalate co-treated with butylbenzyl phthalate] results in decreased expression of STMN4 mRNA (PMID 31199487)
- [Dibutyl Phthalate co-treated with the compound co-treated with vinclozolin co-treated with prochloraz co-treated with procymidone co-treated with Linuron co-treated with epoxiconazole co-treated with Dichlorodiphenyl Dichloroethylene] results in decreased expression of STS mRNA (PMID 25607892)
- [Dibutyl Phthalate co-treated with the compound co-treated with vinclozolin co-treated with prochloraz co-treated with procymidone co-treated with Linuron co-treated with epoxiconazole co-treated with Dichlorodiphenyl Dichloroethylene] results in increased expression of STXBP1 mRNA (PMID 25607892)
- [bisphenol A co-treated with the compound co-treated with Dibutyl Phthalate] affects the methylation of SV2B promoter (PMID 23359474)
- [bisphenol A co-treated with the compound co-treated with Dibutyl Phthalate] affects the methylation of SV2C promoter (PMID 23359474)
- [Dibutyl Phthalate co-treated with the compound co-treated with vinclozolin co-treated with prochloraz co-treated with procymidone co-treated with Linuron co-treated with epoxiconazole co-treated with Dichlorodiphenyl Dichloroethylene] results in increased expression of SYNGAP1 mRNA (PMID 25607892)
- [Dibutyl Phthalate co-treated with the compound co-treated with vinclozolin co-treated with prochloraz co-treated with procymidone co-treated with Linuron co-treated with epoxiconazole co-treated with Dichlorodiphenyl Dichloroethylene] affects the expression of SYP mRNA (PMID 25607892)
- [bisphenol A co-treated with the compound co-treated with Dibutyl Phthalate] affects the methylation of SYT10 promoter (PMID 23359474)
- [diethyl phthalate co-treated with the compound co-treated with Dibutyl Phthalate co-treated with diisononyl phthalate co-treated with diisobutyl phthalate co-treated with butylbenzyl phthalate] results in decreased expression of SYT11 mRNA (PMID 31199487)
- [diethyl phthalate co-treated with the compound co-treated with Dibutyl Phthalate co-treated with diisononyl phthalate co-treated with diisobutyl phthalate co-treated with butylbenzyl phthalate] results in decreased expression of SYT5 mRNA (PMID 31199487)
- [bisphenol A co-treated with the compound co-treated with Dibutyl Phthalate] affects the methylation of TAMALIN promoter (PMID 23359474)
- [bisphenol A co-treated with the compound co-treated with Dibutyl Phthalate] affects the methylation of TARDBP promoter (PMID 23359474)
- [Ascorbic Acid co-treated with Vitamin E] inhibits the reaction [the compound results in increased expression of TBC1D4 protein] (PMID 21911000)
- Zinc inhibits the reaction [the compound results in decreased expression of TBR1 protein] (PMID 35841924)
- [bisphenol A co-treated with the compound co-treated with Dibutyl Phthalate] affects the methylation of TBX2 promoter (PMID 23359474)
- [diethyl phthalate co-treated with the compound co-treated with Dibutyl Phthalate co-treated with diisononyl phthalate co-treated with diisobutyl phthalate co-treated with butylbenzyl phthalate] results in decreased expression of TBX2 mRNA (PMID 31199487)
- [diethyl phthalate co-treated with the compound co-treated with Dibutyl Phthalate co-treated with diisononyl phthalate co-treated with diisobutyl phthalate co-treated with butylbenzyl phthalate] results in decreased expression of TCF23 mRNA (PMID 31199487)
- [diethyl phthalate co-treated with the compound co-treated with Dibutyl Phthalate co-treated with diisononyl phthalate co-treated with diisobutyl phthalate co-treated with butylbenzyl phthalate] results in decreased expression of TCTE1 mRNA (PMID 31199487)
- [Dibutyl Phthalate co-treated with the compound co-treated with vinclozolin co-treated with prochloraz co-treated with procymidone co-treated with Linuron co-treated with epoxiconazole co-treated with Dichlorodiphenyl Dichloroethylene] results in increased expression of TGFB1 mRNA (PMID 25607892)
- [the compound co-treated with Dietary Fats] results in increased expression of TGFB1 mRNA (PMID 33166671)
- [the compound co-treated with Genistein] results in decreased expression of TGFB1 mRNA (PMID 32533902)
- [Ascorbic Acid co-treated with Vitamin E] inhibits the reaction [the compound results in decreased expression of THP1 protein] (PMID 30320191)
- [the compound co-treated with Genistein] results in decreased expression of THY1 mRNA (PMID 25031359)
- [the compound co-treated with Genistein] results in increased expression of TIRAP mRNA (PMID 32533902)
- Genistein inhibits the reaction [the compound results in increased expression of TJP1 mRNA] (PMID 26316063)
- [the compound co-treated with Genistein] results in decreased expression of TKFC mRNA (PMID 32533902)
- [diethyl phthalate co-treated with the compound co-treated with Dibutyl Phthalate co-treated with diisononyl phthalate co-treated with diisobutyl phthalate co-treated with butylbenzyl phthalate] results in decreased expression of TMEFF2 mRNA (PMID 31199487)
- [bisphenol A co-treated with the compound co-treated with Dibutyl Phthalate] affects the methylation of TMEM119 promoter (PMID 23359474)
- [diethyl phthalate co-treated with the compound co-treated with Dibutyl Phthalate co-treated with diisononyl phthalate co-treated with diisobutyl phthalate co-treated with butylbenzyl phthalate] results in decreased expression of TMEM130 mRNA (PMID 31199487)
- [Genistein co-treated with the compound] results in decreased expression of TMEM210 mRNA (PMID 36674726)
- [bisphenol A co-treated with the compound co-treated with Dibutyl Phthalate] affects the methylation of TMEM245 promoter (PMID 23359474)
- [Genistein co-treated with the compound] results in decreased expression of TMEM249 mRNA (PMID 36674726)
- [bisphenol A co-treated with the compound co-treated with Dibutyl Phthalate] affects the methylation of TMEM33 promoter (PMID 23359474)
- [diethyl phthalate co-treated with the compound co-treated with Dibutyl Phthalate co-treated with diisononyl phthalate co-treated with diisobutyl phthalate co-treated with butylbenzyl phthalate] results in decreased expression of TMEM35A mRNA (PMID 31199487)
- [diethyl phthalate co-treated with the compound co-treated with Dibutyl Phthalate co-treated with diisononyl phthalate co-treated with diisobutyl phthalate co-treated with butylbenzyl phthalate] results in decreased expression of TMEM63C mRNA (PMID 31199487)
- [bisphenol A co-treated with the compound co-treated with Dibutyl Phthalate] affects the methylation of TMPO promoter (PMID 23359474)
- 4,6-dimorpholino-N-(4-nitrophenyl)-1,3,5-triazin-2-amine inhibits the reaction [the compound results in increased secretion of TNF protein] (PMID 35460826)
- [the compound co-treated with Dietary Fats] results in increased expression of TNF mRNA (PMID 33166671)
- Quercetin inhibits the reaction [the compound results in increased expression of TNF mRNA] (PMID 35510228)
- Verapamil inhibits the reaction [the compound results in increased secretion of TNF protein] (PMID 35460826)
- [bisphenol A co-treated with the compound co-treated with Dibutyl Phthalate] affects the methylation of TNFAIP8 promoter (PMID 23359474)
- [bisphenol A co-treated with the compound co-treated with Dibutyl Phthalate] affects the methylation of TNFRSF12A promoter (PMID 23359474)
- [bisphenol A co-treated with the compound co-treated with Dibutyl Phthalate] affects the methylation of TOMM40L promoter (PMID 23359474)
- Ethanol promotes the reaction [the compound results in increased expression of TP53 mRNA] (PMID 28115068)
- [bisphenol A co-treated with the compound co-treated with Dibutyl Phthalate] affects the methylation of TPM1 promoter (PMID 23359474)
- [bisphenol A co-treated with the compound co-treated with Dibutyl Phthalate] affects the methylation of TPM2 promoter (PMID 23359474)
- [the compound co-treated with Genistein] results in decreased expression of TRIM58 mRNA (PMID 32533902)
- [the compound co-treated with Genistein] results in decreased expression of TRIM9 mRNA (PMID 32533902)
- [diethyl phthalate co-treated with the compound co-treated with Dibutyl Phthalate co-treated with diisononyl phthalate co-treated with diisobutyl phthalate co-treated with butylbenzyl phthalate] results in decreased expression of TRPC6 mRNA (PMID 31199487)
- [the compound co-treated with Genistein] results in increased expression of TRPM4 mRNA (PMID 32533902)
- [bisphenol A co-treated with the compound co-treated with Dibutyl Phthalate] affects the methylation of TRPS1 promoter (PMID 23359474)
- [Dibutyl Phthalate co-treated with the compound co-treated with vinclozolin co-treated with prochloraz co-treated with procymidone co-treated with Linuron co-treated with epoxiconazole co-treated with Dichlorodiphenyl Dichloroethylene] results in increased expression of TSC2 mRNA (PMID 25607892)
- [bisphenol A co-treated with the compound co-treated with Dibutyl Phthalate] affects the methylation of TSKU promoter (PMID 23359474)
- [bisphenol A co-treated with the compound co-treated with Dibutyl Phthalate] affects the methylation of TSPAN33 promoter (PMID 23359474)
- [Genistein co-treated with the compound] results in decreased expression of TSPO mRNA (PMID 36674726)
- [diethyl phthalate co-treated with the compound co-treated with Dibutyl Phthalate co-treated with diisononyl phthalate co-treated with diisobutyl phthalate co-treated with butylbenzyl phthalate] results in decreased expression of TTYH1 mRNA (PMID 31199487)
- [bisphenol A co-treated with the compound co-treated with Dibutyl Phthalate] affects the methylation of TUBB2A promoter (PMID 23359474)
- [diethyl phthalate co-treated with the compound co-treated with Dibutyl Phthalate co-treated with diisononyl phthalate co-treated with diisobutyl phthalate co-treated with butylbenzyl phthalate] affects the expression of TUBB2B protein (PMID 37690569)
- [diethyl phthalate co-treated with the compound co-treated with Dibutyl Phthalate co-treated with diisononyl phthalate co-treated with diisobutyl phthalate co-treated with butylbenzyl phthalate] results in decreased expression of TUBB2B mRNA (PMID 31199487, 37690569)
- [diethyl phthalate co-treated with the compound co-treated with Dibutyl Phthalate co-treated with diisononyl phthalate co-treated with diisobutyl phthalate co-treated with butylbenzyl phthalate] affects the expression of TUBB3 protein (PMID 37690569)
- [diethyl phthalate co-treated with the compound co-treated with Dibutyl Phthalate co-treated with diisononyl phthalate co-treated with diisobutyl phthalate co-treated with butylbenzyl phthalate] results in decreased expression of TUBB3 mRNA (PMID 31199487)
- [diethyl phthalate co-treated with the compound co-treated with Dibutyl Phthalate co-treated with diisononyl phthalate co-treated with diisobutyl phthalate co-treated with butylbenzyl phthalate] affects the expression of TUBB4A protein (PMID 37690569)
- [diethyl phthalate co-treated with the compound co-treated with Dibutyl Phthalate co-treated with diisononyl phthalate co-treated with diisobutyl phthalate co-treated with butylbenzyl phthalate] results in decreased expression of TUBB4A mRNA (PMID 31199487, 37690569)
- 4,6-dimorpholino-N-(4-nitrophenyl)-1,3,5-triazin-2-amine inhibits the reaction [the compound results in increased expression of TXNIP mRNA] (PMID 35460826)
- 4,6-dimorpholino-N-(4-nitrophenyl)-1,3,5-triazin-2-amine inhibits the reaction [the compound results in increased expression of TXNIP protein] (PMID 35460826)
- Verapamil inhibits the reaction [the compound results in increased expression of TXNIP mRNA] (PMID 35460826)
- Verapamil inhibits the reaction [the compound results in increased expression of TXNIP protein] (PMID 35460826)
- Genistein inhibits the reaction [the compound results in increased expression of TXNRD1 mRNA] (PMID 26316063)
- Dietary Fats inhibits the reaction [the compound results in increased expression of and results in increased phosphorylation of TYK2 protein] (PMID 31262386)
- [the compound co-treated with Dietary Fats] affects the expression of TYK2 mRNA (PMID 31262386)
- [the compound co-treated with Genistein] results in increased expression of TYK2 mRNA (PMID 32533902)
- [diethyl phthalate co-treated with the compound co-treated with Dibutyl Phthalate co-treated with diisononyl phthalate co-treated with diisobutyl phthalate co-treated with butylbenzyl phthalate] results in decreased expression of UBASH3B mRNA (PMID 31199487)
- [bisphenol A co-treated with the compound co-treated with Dibutyl Phthalate] affects the methylation of UBE2H promoter (PMID 23359474)
- [bisphenol A co-treated with the compound co-treated with Dibutyl Phthalate] affects the methylation of UBTF promoter (PMID 23359474)
- [diethyl phthalate co-treated with the compound co-treated with Dibutyl Phthalate co-treated with diisononyl phthalate co-treated with diisobutyl phthalate co-treated with butylbenzyl phthalate] results in decreased expression of UBXN11 mRNA (PMID 31199487, 37690569)
- [the compound co-treated with Dietary Fats] results in increased expression of UCP2 mRNA (PMID 33166671)
- [Dibutyl Phthalate co-treated with the compound co-treated with vinclozolin co-treated with prochloraz co-treated with procymidone co-treated with Linuron co-treated with epoxiconazole co-treated with Dichlorodiphenyl Dichloroethylene] results in decreased expression of UNC5B mRNA (PMID 25607892)
- [the compound co-treated with Genistein] results in increased expression of VEGFA mRNA (PMID 32533902)
- [the compound co-treated with Oxygen] results in decreased expression of VEGFA mRNA (PMID 28576411)
- [bisphenol A co-treated with the compound co-treated with Dibutyl Phthalate] affects the methylation of VIM promoter (PMID 23359474)
- [cypermethrin co-treated with the compound] results in decreased expression of VIM mRNA (PMID 24641848)
- MK 2206 inhibits the reaction [the compound results in increased expression of VIM protein] (PMID 29669060)
- [the compound co-treated with Genistein] results in increased expression of WASL mRNA (PMID 32533902)
- [bisphenol A co-treated with the compound co-treated with Dibutyl Phthalate] affects the methylation of WDR83OS promoter (PMID 23359474)
- [bisphenol A co-treated with the compound co-treated with Dibutyl Phthalate] affects the methylation of WHRN promoter (PMID 23359474)
- [bisphenol A co-treated with the compound co-treated with Dibutyl Phthalate] affects the methylation of WNT10B promoter (PMID 23359474)
- [diethyl phthalate co-treated with the compound co-treated with Dibutyl Phthalate co-treated with diisononyl phthalate co-treated with diisobutyl phthalate co-treated with butylbenzyl phthalate] results in decreased expression of WNT6 mRNA (PMID 31199487)
- [diethyl phthalate co-treated with the compound co-treated with Dibutyl Phthalate co-treated with diisononyl phthalate co-treated with diisobutyl phthalate co-treated with butylbenzyl phthalate] results in decreased expression of WNT9B mRNA (PMID 31199487)
- [the compound co-treated with Genistein] results in decreased expression of WT1 mRNA (PMID 25031359)
- [diethyl phthalate co-treated with the compound co-treated with Dibutyl Phthalate co-treated with diisononyl phthalate co-treated with diisobutyl phthalate co-treated with butylbenzyl phthalate] results in decreased expression of WT1 mRNA (PMID 31199487)
- [Genistein co-treated with the compound] results in increased expression of XIAP mRNA (PMID 36674726)
- [bisphenol A co-treated with the compound co-treated with Dibutyl Phthalate] affects the methylation of ZBED5 promoter (PMID 23359474)
- [Genistein co-treated with the compound] results in decreased expression of ZBTB33 mRNA (PMID 36674726)
- [diethyl phthalate co-treated with the compound co-treated with Dibutyl Phthalate co-treated with diisononyl phthalate co-treated with diisobutyl phthalate co-treated with butylbenzyl phthalate] results in decreased expression of ZCCHC12 mRNA (PMID 31199487)
- [diethyl phthalate co-treated with the compound co-treated with Dibutyl Phthalate co-treated with diisononyl phthalate co-treated with diisobutyl phthalate co-treated with butylbenzyl phthalate] results in increased expression of ZFAT mRNA (PMID 31199487)
- [bisphenol A co-treated with the compound co-treated with Dibutyl Phthalate] affects the methylation of ZIC5 promoter (PMID 23359474)
- [diethyl phthalate co-treated with the compound co-treated with Dibutyl Phthalate co-treated with diisononyl phthalate co-treated with diisobutyl phthalate co-treated with butylbenzyl phthalate] results in decreased expression of ZP2 mRNA (PMID 31199487)

Effects on cell and tissue processes:
- Curcumin inhibits the reaction [the compound results in decreased acid phosphatase activity], in Testis (PMID 26361869)
- the compound results in decreased acid phosphatase activity, in Testis (PMID 26361869)
- the compound results in increased acid phosphatase activity, in Serum (PMID 25882133)
- Quercetin inhibits the reaction [the compound results in increased acid phosphatase activity], in Serum (PMID 25882133)
- Resveratrol inhibits the reaction [the compound results in decreased acid phosphatase activity], in Testis (PMID 26361869)
- the compound results in decreased ADP biosynthetic process, in Adipose Tissue (PMID 30550969)
- the compound affects adult locomotory behavior, in Pars Compacta, Dopaminergic Neurons (PMID 29982774)
- the compound affects aldosterone metabolic process, in Serum (PMID 21389346)
- [the compound affects aldosterone metabolic process] which results in decreased abundance of Aldosterone, in Serum (PMID 21389346)
- Curcumin inhibits the reaction [the compound results in decreased alkaline phosphatase activity], in Testis (PMID 26361869)
- the compound results in decreased alkaline phosphatase activity, in Testis (PMID 26361869)
- the compound results in increased alkaline phosphatase activity, in Serum (PMID 28025108)
- the compound results in increased alkaline phosphatase activity, in Liver (PMID 31979393)
- Resveratrol inhibits the reaction [the compound results in decreased alkaline phosphatase activity], in Testis (PMID 26361869)
- the compound results in decreased antioxidant activity, in Blood, Serum (PMID 33649816)
- the compound results in decreased antioxidant activity, in Testis (PMID 31923814)
- the compound results in increased apoptotic chromosome condensation, in Seminiferous Tubules, Spermatogonia (PMID 25882133)
- the compound results in increased apoptotic chromosome condensation, in Spermatids (PMID 25882133)
- Quercetin inhibits the reaction [the compound results in increased apoptotic chromosome condensation], in Seminiferous Tubules, Spermatogonia (PMID 25882133)
- Quercetin inhibits the reaction [the compound results in increased apoptotic chromosome condensation], in Spermatids (PMID 25882133)
- the compound results in increased apoptotic process, in Neurons, Cells, Cultured (PMID 25068794)
- the compound results in increased apoptotic process, in Testis (PMID 28532275, 29606031)
- the compound results in increased apoptotic process, in Pancreas, Cell Line, Tumor (PMID 25418486)
- HDAC4 mutant form inhibits the reaction [the compound results in increased apoptotic process], in Neurons, Cells, Cultured (PMID 25068794)
- SP3 gene inhibits the reaction [the compound results in increased apoptotic process], in Neurons, Cells, Cultured (PMID 25068794)
- Vitamin E inhibits the reaction [the compound results in increased apoptotic process], in Testis (PMID 28532275)
- the compound affects ATP metabolic process, in Pituitary Gland, Cells, Cultured (PMID 27853917)
- [the compound affects ATP metabolic process] which affects the abundance of Adenosine Triphosphate, in Pituitary Gland, Cells, Cultured (PMID 27853917)
- the compound affects autophagosome assembly, in Testis (PMID 29606031)
- the compound results in increased autophagosome assembly, in Testis (PMID 30320191)
- the compound affects behavioral defense response (PMID 38152552)
- [the compound affects behavioral defense response] which results in decreased locomotion involved in locomotory behavior (PMID 38152552)
- [the compound co-treated with bisphenol A] affects behavioral defense response (PMID 38152552)
- [[the compound co-treated with bisphenol A] affects behavioral defense response] which results in decreased locomotion involved in locomotory behavior (PMID 38152552)
- Acetylcysteine inhibits the reaction [the compound results in increased beta-galactosidase activity], in Ovary, Granulosa Cells, Cells, Cultured (PMID 31160972)
- the compound results in increased beta-galactosidase activity, in Ovary, Granulosa Cells, Cells, Cultured (PMID 31160972)
- 1,1'-diheptyl-4,4'-bipyridinium inhibits the reaction [the compound affects calcium ion homeostasis], in Cerebral Cortex, Microsomes (PMID 30056177)
- the compound affects calcium ion homeostasis, in Cerebral Cortex, Microsomes (PMID 30056177)
- the compound affects cell aggregation, in Fetus, Leydig Cells (PMID 36198370)
- [taxifolin co-treated with the compound] affects cell aggregation, in Fetus, Leydig Cells (PMID 36198370)
- [bisphenol A co-treated with the compound] promotes the reaction [Diethylnitrosamine results in increased cell population proliferation], in Lung, Epithelial Cells (PMID 36608567)
- bisphenol A promotes the reaction [the compound promotes the reaction [Diethylnitrosamine results in increased cell population proliferation]], in Lung, Epithelial Cells (PMID 36608567)
- the compound affects cell population proliferation, in Thyroid Epithelial Cells (PMID 28054989)
- the compound affects cell population proliferation, in Pancreas, Cell Line, Tumor (PMID 25418486)
- [the compound co-treated with bisphenol A] results in increased cell population proliferation, in Mammary Glands, Animal, Epithelial Cells (PMID 34186418)
- [the compound co-treated with diethyl phthalate co-treated with diisobutyl phthalate co-treated with butylbenzyl phthalate co-treated with diisononyl phthalate co-treated with Dibutyl Phthalate] results in increased cell population proliferation, in Mammary Glands, Animal, Epithelial Cells (PMID 34428494)
- the compound promotes the reaction [Diethylnitrosamine results in increased cell population proliferation], in Lung, Epithelial Cells (PMID 36608567)
- the compound promotes the reaction [Estradiol results in increased cell population proliferation], in Pituitary Gland, Somatotrophs, Cells, Cultured (PMID 34728246)
- the compound results in decreased cell population proliferation, in Mesencephalon, Dopaminergic Neurons (PMID 25068794)
- the compound results in decreased cell population proliferation, in Neurons, Cells, Cultured (PMID 25068794)
- the compound results in decreased cell population proliferation, in Pancreas, Cell Line (PMID 28115068)
- the compound results in decreased cell population proliferation, in Leydig Cells (PMID 29663635)
- the compound results in decreased cell population proliferation, in Sertoli Cells (PMID 29663635)
- the compound results in decreased cell population proliferation, in Pituitary Gland, Lactotrophs, Cells, Cultured (PMID 34728246)
- the compound results in increased cell population proliferation, in Thyroid Gland (PMID 30078309)
- the compound results in increased cell population proliferation, in Pituitary Gland, Somatotrophs, Cells, Cultured (PMID 34728246)
- the compound results in increased cell population proliferation, in Pituitary Gland, Cells, Cultured (PMID 27853917)
- the compound results in decreased cell redox homeostasis, in Brain, Hippocampus (PMID 30523571)
- the compound affects cellular calcium ion homeostasis, in Pancreas, Cell Line, Tumor, Intracellular Space (PMID 25418486)
- [the compound affects cellular calcium ion homeostasis] which results in increased abundance of Calcium, in Pancreas, Cell Line, Tumor, Intracellular Space (PMID 25418486)
- the compound results in decreased cellular metabolic process, in Pancreas, Cell Line, Tumor (PMID 25418486)
- the compound results in increased cellular metabolic process, in Pituitary Gland, Cells, Cultured (PMID 27853917)
- the compound results in increased cellular metabolic process, in Hippocampus, Neural Stem Cells, Cells, Cultured (PMID 28367427)
- the compound results in increased cellular response to DNA damage stimulus, in Testis (PMID 26854921)
- the compound results in increased cellular response to DNA damage stimulus, in Pancreas, Cell Line (PMID 28115068)
- Ethanol promotes the reaction [the compound results in increased cellular response to DNA damage stimulus], in Pancreas, Cell Line (PMID 28115068)
- Grape Seed Extract inhibits the reaction [the compound results in increased cellular response to DNA damage stimulus], in Testis (PMID 26854921)
- PQQ Cofactor inhibits the reaction [the compound results in increased cellular response to DNA damage stimulus], in Pancreas, Cell Line (PMID 28115068)
- [the compound co-treated with bisphenol A co-treated with the compound] results in decreased cholesterol biosynthetic process, in Serum (PMID 31979393)
- the compound results in decreased cholesterol biosynthetic process, in Serum (PMID 31979393)
- the compound results in decreased cholesterol homeostasis, in Blood, Serum (PMID 35970509)
- Aspirin inhibits the reaction [[the compound affects cholesterol metabolic process] which results in increased abundance of Cholesterol], in Liver, Cell Line (PMID 36988346)
- [Dietary Fats co-treated with the compound] affects cholesterol metabolic process, in Serum (PMID 33166671)
- [[Dietary Fats co-treated with the compound] affects cholesterol metabolic process] which results in increased abundance of Cholesterol, in Serum (PMID 33166671)
- [[Dietary Fats co-treated with the compound] affects cholesterol metabolic process] which results in increased abundance of Cholesterol, LDL, in Serum (PMID 33166671)
- the compound affects cholesterol metabolic process, in Serum (PMID 27827939)
- the compound affects cholesterol metabolic process, in Liver, Cell Line (PMID 36988346)
- [the compound affects cholesterol metabolic process] which results in increased abundance of Cholesterol, in Serum (PMID 27827939)
- [the compound affects cholesterol metabolic process] which results in increased abundance of Cholesterol, in Liver, Cell Line (PMID 36988346)
- [the compound affects cholesterol metabolic process] which results in increased abundance of Cholesterol, HDL, in Serum (PMID 27827939)
- [the compound affects cholesterol metabolic process] which results in increased abundance of Cholesterol, LDL, in Serum (PMID 27827939)
- N-(N-(3,5-difluorophenacetyl)alanyl)phenylglycine tert-butyl ester inhibits the reaction [[the compound affects cholesterol metabolic process] which results in increased abundance of Cholesterol], in Liver, Cell Line (PMID 36988346)
- [the compound co-treated with bisphenol A] results in increased corticosterone secretion, in Serum (PMID 38152552)
- the compound affects creatinine metabolic process, in Serum (PMID 35510228)

Compound: Diethylhexyl Phthalate (MeSH D004051)
